glycerol teichoic acid (n=45), linked, unsubstituted (cpd15667) in ModelSEED biochemistry

formula C191H359N10O259P46R, charge -48, mass 8362.0

Formed in:
- Prenol-45n teichoic acid + Peptidoglycan polymer (n-1 subunits) <=> H+ + Undecaprenylphosphate + glycerol teichoic acid (n=45), linked, unsubstituted (rxn10194, EC 3.6.3.40)
Consumed in:
- 0.0145 tcam + 0.453 Peptidoglycan polymer (n subunits) + 0.016 glycerol teichoic acid (n=45), linked, unsubstituted + 0.0112 glycerol teichoic acid (n=45), linked, D-ala substituted + 0.00808 glycerol teichoic acid (n=45), linked, glucose substituted <=> Cell wall of B. subtilis + 0.48828 Peptidoglycan polymer (n-1 subunits) (rxn10198)
- 1.25e-05 tcam + 0.000168 Peptidoglycan polymer (n subunits) + 1.99e-05 glycerol teichoic acid (n=45), linked, unsubstituted + 1.44e-05 glycerol teichoic acid (n=45), linked, D-ala substituted + 1.07e-05 glycerol teichoic acid (n=45), linked, glucose substituted + 0.167 Lipoteichoic acid content <=> 0.000213 Peptidoglycan polymer (n-1 subunits) + Gram positive cell wall (rxn11923)